Curated chemical-gene interactions, Comparative Toxicogenomics Database (part 96 of 110)
Organism: Homo sapiens

- [NOG protein co-treated with trichostatin A co-treated with the compound co-treated with 4-(5-benzo(1,3)dioxol-5-yl-4-pyridin-2-yl-1H-imidazol-2-yl)benzamide] results in increased expression of ZCCHC7 mRNA (PMID 27188386)
- [NOG protein co-treated with trichostatin A co-treated with the compound co-treated with 4-(5-benzo(1,3)dioxol-5-yl-4-pyridin-2-yl-1H-imidazol-2-yl)benzamide] results in increased expression of ZFAS1 mRNA (PMID 27188386)
- [NOG protein co-treated with trichostatin A co-treated with the compound co-treated with 4-(5-benzo(1,3)dioxol-5-yl-4-pyridin-2-yl-1H-imidazol-2-yl)benzamide] results in increased expression of ZFHX3 mRNA (PMID 27188386)
- [NOG protein co-treated with trichostatin A co-treated with the compound co-treated with 4-(5-benzo(1,3)dioxol-5-yl-4-pyridin-2-yl-1H-imidazol-2-yl)benzamide] results in increased expression of ZFP36L2 mRNA (PMID 27188386)
- [NOG protein co-treated with trichostatin A co-treated with the compound co-treated with 4-(5-benzo(1,3)dioxol-5-yl-4-pyridin-2-yl-1H-imidazol-2-yl)benzamide] results in increased expression of ZFP42 mRNA (PMID 27188386)
- [NOG protein co-treated with trichostatin A co-treated with the compound co-treated with 4-(5-benzo(1,3)dioxol-5-yl-4-pyridin-2-yl-1H-imidazol-2-yl)benzamide] results in increased expression of ZHX2 mRNA (PMID 27188386)
- [NOG protein co-treated with trichostatin A co-treated with the compound co-treated with 4-(5-benzo(1,3)dioxol-5-yl-4-pyridin-2-yl-1H-imidazol-2-yl)benzamide] results in increased expression of ZIC1 mRNA (PMID 27188386)
- [NOG protein co-treated with trichostatin A co-treated with the compound co-treated with 4-(5-benzo(1,3)dioxol-5-yl-4-pyridin-2-yl-1H-imidazol-2-yl)benzamide] results in increased expression of ZIC3 mRNA (PMID 27188386)
- [NOG protein co-treated with trichostatin A co-treated with the compound co-treated with 4-(5-benzo(1,3)dioxol-5-yl-4-pyridin-2-yl-1H-imidazol-2-yl)benzamide] results in increased expression of ZMAT3 mRNA (PMID 27188386)
- [NOG protein co-treated with trichostatin A co-treated with the compound co-treated with 4-(5-benzo(1,3)dioxol-5-yl-4-pyridin-2-yl-1H-imidazol-2-yl)benzamide] results in increased expression of ZNF124 mRNA (PMID 27188386)
- [NOG protein co-treated with trichostatin A co-treated with the compound co-treated with 4-(5-benzo(1,3)dioxol-5-yl-4-pyridin-2-yl-1H-imidazol-2-yl)benzamide] results in increased expression of ZNF165 mRNA (PMID 27188386)
- [NOG protein co-treated with trichostatin A co-treated with the compound co-treated with 4-(5-benzo(1,3)dioxol-5-yl-4-pyridin-2-yl-1H-imidazol-2-yl)benzamide] results in increased expression of ZNF600 mRNA (PMID 27188386)
- [NOG protein co-treated with trichostatin A co-treated with the compound co-treated with 4-(5-benzo(1,3)dioxol-5-yl-4-pyridin-2-yl-1H-imidazol-2-yl)benzamide] results in increased expression of ZNF703 mRNA (PMID 27188386)
- [NOG protein co-treated with trichostatin A co-treated with the compound co-treated with 4-(5-benzo(1,3)dioxol-5-yl-4-pyridin-2-yl-1H-imidazol-2-yl)benzamide] results in increased expression of ZNF750 mRNA (PMID 27188386)
- [NOG protein co-treated with trichostatin A co-treated with the compound co-treated with 4-(5-benzo(1,3)dioxol-5-yl-4-pyridin-2-yl-1H-imidazol-2-yl)benzamide] results in increased expression of ZNG1A mRNA (PMID 27188386)
- [NOG protein co-treated with trichostatin A co-treated with the compound co-treated with 4-(5-benzo(1,3)dioxol-5-yl-4-pyridin-2-yl-1H-imidazol-2-yl)benzamide] results in increased expression of ZYG11A mRNA (PMID 27188386)
- [NOG protein co-treated with Valproic Acid co-treated with the compound co-treated with 4-(5-benzo(1,3)dioxol-5-yl-4-pyridin-2-yl-1H-imidazol-2-yl)benzamide] affects the expression of STAU2 mRNA (PMID 27188386)
- [NOG protein co-treated with Valproic Acid co-treated with the compound co-treated with 4-(5-benzo(1,3)dioxol-5-yl-4-pyridin-2-yl-1H-imidazol-2-yl)benzamide] affects the expression of SYNCRIP mRNA (PMID 27188386)
- [NOG protein co-treated with Valproic Acid co-treated with the compound co-treated with 4-(5-benzo(1,3)dioxol-5-yl-4-pyridin-2-yl-1H-imidazol-2-yl)benzamide] affects the expression of TNPO1 mRNA (PMID 27188386)
- [NOG protein co-treated with Valproic Acid co-treated with the compound co-treated with 4-(5-benzo(1,3)dioxol-5-yl-4-pyridin-2-yl-1H-imidazol-2-yl)benzamide] affects the expression of VTI1A mRNA (PMID 27188386)
- [NOG protein co-treated with Valproic Acid co-treated with the compound co-treated with 4-(5-benzo(1,3)dioxol-5-yl-4-pyridin-2-yl-1H-imidazol-2-yl)benzamide] affects the expression of ZMYM6 mRNA (PMID 27188386)
- [NOG protein co-treated with Valproic Acid co-treated with the compound co-treated with 4-(5-benzo(1,3)dioxol-5-yl-4-pyridin-2-yl-1H-imidazol-2-yl)benzamide] results in decreased expression of NOS2 mRNA (PMID 27188386)
- [NOG protein co-treated with Valproic Acid co-treated with the compound co-treated with 4-(5-benzo(1,3)dioxol-5-yl-4-pyridin-2-yl-1H-imidazol-2-yl)benzamide] results in decreased expression of NOVA1 mRNA (PMID 27188386)
- [NOG protein co-treated with Valproic Acid co-treated with the compound co-treated with 4-(5-benzo(1,3)dioxol-5-yl-4-pyridin-2-yl-1H-imidazol-2-yl)benzamide] results in decreased expression of NPR2 mRNA (PMID 27188386)
- [NOG protein co-treated with Valproic Acid co-treated with the compound co-treated with 4-(5-benzo(1,3)dioxol-5-yl-4-pyridin-2-yl-1H-imidazol-2-yl)benzamide] results in decreased expression of NPY2R mRNA (PMID 27188386)
- [NOG protein co-treated with Valproic Acid co-treated with the compound co-treated with 4-(5-benzo(1,3)dioxol-5-yl-4-pyridin-2-yl-1H-imidazol-2-yl)benzamide] results in decreased expression of NR1D2 mRNA (PMID 27188386)
- [NOG protein co-treated with Valproic Acid co-treated with the compound co-treated with 4-(5-benzo(1,3)dioxol-5-yl-4-pyridin-2-yl-1H-imidazol-2-yl)benzamide] results in decreased expression of NR2C1 mRNA (PMID 27188386)
- [NOG protein co-treated with Valproic Acid co-treated with the compound co-treated with 4-(5-benzo(1,3)dioxol-5-yl-4-pyridin-2-yl-1H-imidazol-2-yl)benzamide] results in decreased expression of NR2C2 mRNA (PMID 27188386)
- [NOG protein co-treated with Valproic Acid co-treated with the compound co-treated with 4-(5-benzo(1,3)dioxol-5-yl-4-pyridin-2-yl-1H-imidazol-2-yl)benzamide] results in decreased expression of NR2E1 mRNA (PMID 27188386)
- [NOG protein co-treated with Valproic Acid co-treated with the compound co-treated with 4-(5-benzo(1,3)dioxol-5-yl-4-pyridin-2-yl-1H-imidazol-2-yl)benzamide] results in decreased expression of NR2F1-AS1 mRNA (PMID 27188386)
- [NOG protein co-treated with Valproic Acid co-treated with the compound co-treated with 4-(5-benzo(1,3)dioxol-5-yl-4-pyridin-2-yl-1H-imidazol-2-yl)benzamide] results in decreased expression of NR2F2-AS1 mRNA (PMID 27188386)
- [NOG protein co-treated with Valproic Acid co-treated with the compound co-treated with 4-(5-benzo(1,3)dioxol-5-yl-4-pyridin-2-yl-1H-imidazol-2-yl)benzamide] results in decreased expression of NR2F2 mRNA (PMID 27188386)
- [NOG protein co-treated with Valproic Acid co-treated with the compound co-treated with 4-(5-benzo(1,3)dioxol-5-yl-4-pyridin-2-yl-1H-imidazol-2-yl)benzamide] results in decreased expression of NRDE2 mRNA (PMID 27188386)
- [NOG protein co-treated with Valproic Acid co-treated with the compound co-treated with 4-(5-benzo(1,3)dioxol-5-yl-4-pyridin-2-yl-1H-imidazol-2-yl)benzamide] results in decreased expression of NRG1 mRNA (PMID 27188386)
- [NOG protein co-treated with Valproic Acid co-treated with the compound co-treated with 4-(5-benzo(1,3)dioxol-5-yl-4-pyridin-2-yl-1H-imidazol-2-yl)benzamide] results in decreased expression of NRG2 mRNA (PMID 27188386)
- [NOG protein co-treated with Valproic Acid co-treated with the compound co-treated with 4-(5-benzo(1,3)dioxol-5-yl-4-pyridin-2-yl-1H-imidazol-2-yl)benzamide] results in decreased expression of NRIP3 mRNA (PMID 27188386)
- [NOG protein co-treated with Valproic Acid co-treated with the compound co-treated with 4-(5-benzo(1,3)dioxol-5-yl-4-pyridin-2-yl-1H-imidazol-2-yl)benzamide] results in decreased expression of NSD2 mRNA (PMID 27188386)
- [NOG protein co-treated with Valproic Acid co-treated with the compound co-treated with 4-(5-benzo(1,3)dioxol-5-yl-4-pyridin-2-yl-1H-imidazol-2-yl)benzamide] results in decreased expression of NSMAF mRNA (PMID 27188386)
- [NOG protein co-treated with Valproic Acid co-treated with the compound co-treated with 4-(5-benzo(1,3)dioxol-5-yl-4-pyridin-2-yl-1H-imidazol-2-yl)benzamide] results in decreased expression of NSUN7 mRNA (PMID 27188386)
- [NOG protein co-treated with Valproic Acid co-treated with the compound co-treated with 4-(5-benzo(1,3)dioxol-5-yl-4-pyridin-2-yl-1H-imidazol-2-yl)benzamide] results in decreased expression of NUFIP2 mRNA (PMID 27188386)
- [NOG protein co-treated with Valproic Acid co-treated with the compound co-treated with 4-(5-benzo(1,3)dioxol-5-yl-4-pyridin-2-yl-1H-imidazol-2-yl)benzamide] results in decreased expression of NUMA1 mRNA (PMID 27188386)
- [NOG protein co-treated with Valproic Acid co-treated with the compound co-treated with 4-(5-benzo(1,3)dioxol-5-yl-4-pyridin-2-yl-1H-imidazol-2-yl)benzamide] results in decreased expression of NUP88 mRNA (PMID 27188386)
- [NOG protein co-treated with Valproic Acid co-treated with the compound co-treated with 4-(5-benzo(1,3)dioxol-5-yl-4-pyridin-2-yl-1H-imidazol-2-yl)benzamide] results in decreased expression of NUTF2 mRNA (PMID 27188386)
- [NOG protein co-treated with Valproic Acid co-treated with the compound co-treated with 4-(5-benzo(1,3)dioxol-5-yl-4-pyridin-2-yl-1H-imidazol-2-yl)benzamide] results in decreased expression of OCLN mRNA (PMID 27188386)
- [NOG protein co-treated with Valproic Acid co-treated with the compound co-treated with 4-(5-benzo(1,3)dioxol-5-yl-4-pyridin-2-yl-1H-imidazol-2-yl)benzamide] results in decreased expression of ODAD2 mRNA (PMID 27188386)
- [NOG protein co-treated with Valproic Acid co-treated with the compound co-treated with 4-(5-benzo(1,3)dioxol-5-yl-4-pyridin-2-yl-1H-imidazol-2-yl)benzamide] results in decreased expression of OGA mRNA (PMID 27188386)
- [NOG protein co-treated with Valproic Acid co-treated with the compound co-treated with 4-(5-benzo(1,3)dioxol-5-yl-4-pyridin-2-yl-1H-imidazol-2-yl)benzamide] results in decreased expression of OGFOD1 mRNA (PMID 27188386)
- [NOG protein co-treated with Valproic Acid co-treated with the compound co-treated with 4-(5-benzo(1,3)dioxol-5-yl-4-pyridin-2-yl-1H-imidazol-2-yl)benzamide] results in decreased expression of OLA1 mRNA (PMID 27188386)
- [NOG protein co-treated with Valproic Acid co-treated with the compound co-treated with 4-(5-benzo(1,3)dioxol-5-yl-4-pyridin-2-yl-1H-imidazol-2-yl)benzamide] results in decreased expression of OLMALINC mRNA (PMID 27188386)
- [NOG protein co-treated with Valproic Acid co-treated with the compound co-treated with 4-(5-benzo(1,3)dioxol-5-yl-4-pyridin-2-yl-1H-imidazol-2-yl)benzamide] results in decreased expression of ORAI3 mRNA (PMID 27188386)
- [NOG protein co-treated with Valproic Acid co-treated with the compound co-treated with 4-(5-benzo(1,3)dioxol-5-yl-4-pyridin-2-yl-1H-imidazol-2-yl)benzamide] results in decreased expression of OSBP2 mRNA (PMID 27188386)
- [NOG protein co-treated with Valproic Acid co-treated with the compound co-treated with 4-(5-benzo(1,3)dioxol-5-yl-4-pyridin-2-yl-1H-imidazol-2-yl)benzamide] results in decreased expression of OSGIN2 mRNA (PMID 27188386)
- [NOG protein co-treated with Valproic Acid co-treated with the compound co-treated with 4-(5-benzo(1,3)dioxol-5-yl-4-pyridin-2-yl-1H-imidazol-2-yl)benzamide] results in decreased expression of OTUB1 mRNA (PMID 27188386)
- [NOG protein co-treated with Valproic Acid co-treated with the compound co-treated with 4-(5-benzo(1,3)dioxol-5-yl-4-pyridin-2-yl-1H-imidazol-2-yl)benzamide] results in decreased expression of OTUB2 mRNA (PMID 27188386)
- [NOG protein co-treated with Valproic Acid co-treated with the compound co-treated with 4-(5-benzo(1,3)dioxol-5-yl-4-pyridin-2-yl-1H-imidazol-2-yl)benzamide] results in decreased expression of OTX1 mRNA (PMID 27188386)
- [NOG protein co-treated with Valproic Acid co-treated with the compound co-treated with 4-(5-benzo(1,3)dioxol-5-yl-4-pyridin-2-yl-1H-imidazol-2-yl)benzamide] results in decreased expression of OTX2-AS1 mRNA (PMID 27188386)
- [NOG protein co-treated with Valproic Acid co-treated with the compound co-treated with 4-(5-benzo(1,3)dioxol-5-yl-4-pyridin-2-yl-1H-imidazol-2-yl)benzamide] results in decreased expression of OTX2 mRNA (PMID 27188386)
- [NOG protein co-treated with Valproic Acid co-treated with the compound co-treated with 4-(5-benzo(1,3)dioxol-5-yl-4-pyridin-2-yl-1H-imidazol-2-yl)benzamide] results in decreased expression of P2RX4 mRNA (PMID 27188386)
- [NOG protein co-treated with Valproic Acid co-treated with the compound co-treated with 4-(5-benzo(1,3)dioxol-5-yl-4-pyridin-2-yl-1H-imidazol-2-yl)benzamide] results in decreased expression of P4HTM mRNA (PMID 27188386)
- [NOG protein co-treated with Valproic Acid co-treated with the compound co-treated with 4-(5-benzo(1,3)dioxol-5-yl-4-pyridin-2-yl-1H-imidazol-2-yl)benzamide] results in decreased expression of PABPN1 mRNA (PMID 27188386)
- [NOG protein co-treated with Valproic Acid co-treated with the compound co-treated with 4-(5-benzo(1,3)dioxol-5-yl-4-pyridin-2-yl-1H-imidazol-2-yl)benzamide] results in decreased expression of PAFAH1B1 mRNA (PMID 27188386)
- [NOG protein co-treated with Valproic Acid co-treated with the compound co-treated with 4-(5-benzo(1,3)dioxol-5-yl-4-pyridin-2-yl-1H-imidazol-2-yl)benzamide] results in decreased expression of PAGR1 mRNA (PMID 27188386)
- [NOG protein co-treated with Valproic Acid co-treated with the compound co-treated with 4-(5-benzo(1,3)dioxol-5-yl-4-pyridin-2-yl-1H-imidazol-2-yl)benzamide] results in decreased expression of PAMR1 mRNA (PMID 27188386)
- [NOG protein co-treated with Valproic Acid co-treated with the compound co-treated with 4-(5-benzo(1,3)dioxol-5-yl-4-pyridin-2-yl-1H-imidazol-2-yl)benzamide] results in decreased expression of PAN2 mRNA (PMID 27188386)
- [NOG protein co-treated with Valproic Acid co-treated with the compound co-treated with 4-(5-benzo(1,3)dioxol-5-yl-4-pyridin-2-yl-1H-imidazol-2-yl)benzamide] results in decreased expression of PAN3-AS1 mRNA (PMID 27188386)
- [NOG protein co-treated with Valproic Acid co-treated with the compound co-treated with 4-(5-benzo(1,3)dioxol-5-yl-4-pyridin-2-yl-1H-imidazol-2-yl)benzamide] results in decreased expression of PANK4 mRNA (PMID 27188386)
- [NOG protein co-treated with Valproic Acid co-treated with the compound co-treated with 4-(5-benzo(1,3)dioxol-5-yl-4-pyridin-2-yl-1H-imidazol-2-yl)benzamide] results in decreased expression of PAPOLG mRNA (PMID 27188386)
- [NOG protein co-treated with Valproic Acid co-treated with the compound co-treated with 4-(5-benzo(1,3)dioxol-5-yl-4-pyridin-2-yl-1H-imidazol-2-yl)benzamide] results in decreased expression of PAPSS2 mRNA (PMID 27188386)
- [NOG protein co-treated with Valproic Acid co-treated with the compound co-treated with 4-(5-benzo(1,3)dioxol-5-yl-4-pyridin-2-yl-1H-imidazol-2-yl)benzamide] results in decreased expression of PAQR9 mRNA (PMID 27188386)
- [NOG protein co-treated with Valproic Acid co-treated with the compound co-treated with 4-(5-benzo(1,3)dioxol-5-yl-4-pyridin-2-yl-1H-imidazol-2-yl)benzamide] results in decreased expression of PARD6B mRNA (PMID 27188386)
- [NOG protein co-treated with Valproic Acid co-treated with the compound co-treated with 4-(5-benzo(1,3)dioxol-5-yl-4-pyridin-2-yl-1H-imidazol-2-yl)benzamide] results in decreased expression of PARD6G-AS1 mRNA (PMID 27188386)
- [NOG protein co-treated with Valproic Acid co-treated with the compound co-treated with 4-(5-benzo(1,3)dioxol-5-yl-4-pyridin-2-yl-1H-imidazol-2-yl)benzamide] results in decreased expression of PARP11 mRNA (PMID 27188386)
- [NOG protein co-treated with Valproic Acid co-treated with the compound co-treated with 4-(5-benzo(1,3)dioxol-5-yl-4-pyridin-2-yl-1H-imidazol-2-yl)benzamide] results in decreased expression of PARP8 mRNA (PMID 27188386)
- [NOG protein co-treated with Valproic Acid co-treated with the compound co-treated with 4-(5-benzo(1,3)dioxol-5-yl-4-pyridin-2-yl-1H-imidazol-2-yl)benzamide] results in decreased expression of PARVA mRNA (PMID 27188386)
- [NOG protein co-treated with Valproic Acid co-treated with the compound co-treated with 4-(5-benzo(1,3)dioxol-5-yl-4-pyridin-2-yl-1H-imidazol-2-yl)benzamide] results in decreased expression of PATL1 mRNA (PMID 27188386)
- [NOG protein co-treated with Valproic Acid co-treated with the compound co-treated with 4-(5-benzo(1,3)dioxol-5-yl-4-pyridin-2-yl-1H-imidazol-2-yl)benzamide] results in decreased expression of PATZ1 mRNA (PMID 27188386)
- [NOG protein co-treated with Valproic Acid co-treated with the compound co-treated with 4-(5-benzo(1,3)dioxol-5-yl-4-pyridin-2-yl-1H-imidazol-2-yl)benzamide] results in decreased expression of PAX6 mRNA (PMID 27188386)
- [NOG protein co-treated with Valproic Acid co-treated with the compound co-treated with 4-(5-benzo(1,3)dioxol-5-yl-4-pyridin-2-yl-1H-imidazol-2-yl)benzamide] results in decreased expression of PAXIP1-DT mRNA (PMID 27188386)
- [NOG protein co-treated with Valproic Acid co-treated with the compound co-treated with 4-(5-benzo(1,3)dioxol-5-yl-4-pyridin-2-yl-1H-imidazol-2-yl)benzamide] results in decreased expression of PBLD mRNA (PMID 27188386)
- [NOG protein co-treated with Valproic Acid co-treated with the compound co-treated with 4-(5-benzo(1,3)dioxol-5-yl-4-pyridin-2-yl-1H-imidazol-2-yl)benzamide] results in decreased expression of PBX2 mRNA (PMID 27188386)
- [NOG protein co-treated with Valproic Acid co-treated with the compound co-treated with 4-(5-benzo(1,3)dioxol-5-yl-4-pyridin-2-yl-1H-imidazol-2-yl)benzamide] results in decreased expression of PBX3 mRNA (PMID 27188386)
- [NOG protein co-treated with Valproic Acid co-treated with the compound co-treated with 4-(5-benzo(1,3)dioxol-5-yl-4-pyridin-2-yl-1H-imidazol-2-yl)benzamide] results in decreased expression of PBXIP1 mRNA (PMID 27188386)
- [NOG protein co-treated with Valproic Acid co-treated with the compound co-treated with 4-(5-benzo(1,3)dioxol-5-yl-4-pyridin-2-yl-1H-imidazol-2-yl)benzamide] results in decreased expression of PCBD1 mRNA (PMID 27188386)
- [NOG protein co-treated with Valproic Acid co-treated with the compound co-treated with 4-(5-benzo(1,3)dioxol-5-yl-4-pyridin-2-yl-1H-imidazol-2-yl)benzamide] results in decreased expression of PCDHA2 mRNA (PMID 27188386)
- [NOG protein co-treated with Valproic Acid co-treated with the compound co-treated with 4-(5-benzo(1,3)dioxol-5-yl-4-pyridin-2-yl-1H-imidazol-2-yl)benzamide] results in decreased expression of PCDHB10 mRNA (PMID 27188386)
- [NOG protein co-treated with Valproic Acid co-treated with the compound co-treated with 4-(5-benzo(1,3)dioxol-5-yl-4-pyridin-2-yl-1H-imidazol-2-yl)benzamide] results in decreased expression of PCDHB14 mRNA (PMID 27188386)
- [NOG protein co-treated with Valproic Acid co-treated with the compound co-treated with 4-(5-benzo(1,3)dioxol-5-yl-4-pyridin-2-yl-1H-imidazol-2-yl)benzamide] results in decreased expression of PCDHB15 mRNA (PMID 27188386)
- [NOG protein co-treated with Valproic Acid co-treated with the compound co-treated with 4-(5-benzo(1,3)dioxol-5-yl-4-pyridin-2-yl-1H-imidazol-2-yl)benzamide] results in decreased expression of PCDHB2 mRNA (PMID 27188386)
- [NOG protein co-treated with Valproic Acid co-treated with the compound co-treated with 4-(5-benzo(1,3)dioxol-5-yl-4-pyridin-2-yl-1H-imidazol-2-yl)benzamide] results in decreased expression of PCDHB4 mRNA (PMID 27188386)
- [NOG protein co-treated with Valproic Acid co-treated with the compound co-treated with 4-(5-benzo(1,3)dioxol-5-yl-4-pyridin-2-yl-1H-imidazol-2-yl)benzamide] results in decreased expression of PCDHB7 mRNA (PMID 27188386)
- [NOG protein co-treated with Valproic Acid co-treated with the compound co-treated with 4-(5-benzo(1,3)dioxol-5-yl-4-pyridin-2-yl-1H-imidazol-2-yl)benzamide] results in decreased expression of PCED1A mRNA (PMID 27188386)
- [NOG protein co-treated with Valproic Acid co-treated with the compound co-treated with 4-(5-benzo(1,3)dioxol-5-yl-4-pyridin-2-yl-1H-imidazol-2-yl)benzamide] results in decreased expression of PCGF2 mRNA (PMID 27188386)
- [NOG protein co-treated with Valproic Acid co-treated with the compound co-treated with 4-(5-benzo(1,3)dioxol-5-yl-4-pyridin-2-yl-1H-imidazol-2-yl)benzamide] results in decreased expression of PCM1 mRNA (PMID 27188386)
- [NOG protein co-treated with Valproic Acid co-treated with the compound co-treated with 4-(5-benzo(1,3)dioxol-5-yl-4-pyridin-2-yl-1H-imidazol-2-yl)benzamide] results in decreased expression of PCMTD1 mRNA (PMID 27188386)
- [NOG protein co-treated with Valproic Acid co-treated with the compound co-treated with 4-(5-benzo(1,3)dioxol-5-yl-4-pyridin-2-yl-1H-imidazol-2-yl)benzamide] results in decreased expression of PCNX1 mRNA (PMID 27188386)
- [NOG protein co-treated with Valproic Acid co-treated with the compound co-treated with 4-(5-benzo(1,3)dioxol-5-yl-4-pyridin-2-yl-1H-imidazol-2-yl)benzamide] results in decreased expression of PCSK9 mRNA (PMID 27188386)
- [NOG protein co-treated with Valproic Acid co-treated with the compound co-treated with 4-(5-benzo(1,3)dioxol-5-yl-4-pyridin-2-yl-1H-imidazol-2-yl)benzamide] results in decreased expression of PDCD4-AS1 mRNA (PMID 27188386)
- [NOG protein co-treated with Valproic Acid co-treated with the compound co-treated with 4-(5-benzo(1,3)dioxol-5-yl-4-pyridin-2-yl-1H-imidazol-2-yl)benzamide] results in decreased expression of PDCD4 mRNA (PMID 27188386)
- [NOG protein co-treated with Valproic Acid co-treated with the compound co-treated with 4-(5-benzo(1,3)dioxol-5-yl-4-pyridin-2-yl-1H-imidazol-2-yl)benzamide] results in decreased expression of PDCD6 mRNA (PMID 27188386)
- [NOG protein co-treated with Valproic Acid co-treated with the compound co-treated with 4-(5-benzo(1,3)dioxol-5-yl-4-pyridin-2-yl-1H-imidazol-2-yl)benzamide] results in decreased expression of PDE10A mRNA (PMID 27188386)
- [NOG protein co-treated with Valproic Acid co-treated with the compound co-treated with 4-(5-benzo(1,3)dioxol-5-yl-4-pyridin-2-yl-1H-imidazol-2-yl)benzamide] results in decreased expression of PDE7A mRNA (PMID 27188386)
- [NOG protein co-treated with Valproic Acid co-treated with the compound co-treated with 4-(5-benzo(1,3)dioxol-5-yl-4-pyridin-2-yl-1H-imidazol-2-yl)benzamide] results in decreased expression of PDIK1L mRNA (PMID 27188386)
- [NOG protein co-treated with Valproic Acid co-treated with the compound co-treated with 4-(5-benzo(1,3)dioxol-5-yl-4-pyridin-2-yl-1H-imidazol-2-yl)benzamide] results in decreased expression of PDLIM5 mRNA (PMID 27188386)
- [NOG protein co-treated with Valproic Acid co-treated with the compound co-treated with 4-(5-benzo(1,3)dioxol-5-yl-4-pyridin-2-yl-1H-imidazol-2-yl)benzamide] results in decreased expression of PDLIM7 mRNA (PMID 27188386)
- [NOG protein co-treated with Valproic Acid co-treated with the compound co-treated with 4-(5-benzo(1,3)dioxol-5-yl-4-pyridin-2-yl-1H-imidazol-2-yl)benzamide] results in decreased expression of PDS5A mRNA (PMID 27188386)
- [NOG protein co-treated with Valproic Acid co-treated with the compound co-treated with 4-(5-benzo(1,3)dioxol-5-yl-4-pyridin-2-yl-1H-imidazol-2-yl)benzamide] results in decreased expression of PER2 mRNA (PMID 27188386)
- [NOG protein co-treated with Valproic Acid co-treated with the compound co-treated with 4-(5-benzo(1,3)dioxol-5-yl-4-pyridin-2-yl-1H-imidazol-2-yl)benzamide] results in decreased expression of PER3 mRNA (PMID 27188386)
- [NOG protein co-treated with Valproic Acid co-treated with the compound co-treated with 4-(5-benzo(1,3)dioxol-5-yl-4-pyridin-2-yl-1H-imidazol-2-yl)benzamide] results in decreased expression of PEX13 mRNA (PMID 27188386)
- [NOG protein co-treated with Valproic Acid co-treated with the compound co-treated with 4-(5-benzo(1,3)dioxol-5-yl-4-pyridin-2-yl-1H-imidazol-2-yl)benzamide] results in decreased expression of PEX19 mRNA (PMID 27188386)
- [NOG protein co-treated with Valproic Acid co-treated with the compound co-treated with 4-(5-benzo(1,3)dioxol-5-yl-4-pyridin-2-yl-1H-imidazol-2-yl)benzamide] results in decreased expression of PEX2 mRNA (PMID 27188386)
- [NOG protein co-treated with Valproic Acid co-treated with the compound co-treated with 4-(5-benzo(1,3)dioxol-5-yl-4-pyridin-2-yl-1H-imidazol-2-yl)benzamide] results in decreased expression of PFKFB1 mRNA (PMID 27188386)
- [NOG protein co-treated with Valproic Acid co-treated with the compound co-treated with 4-(5-benzo(1,3)dioxol-5-yl-4-pyridin-2-yl-1H-imidazol-2-yl)benzamide] results in decreased expression of PGAP1 mRNA (PMID 27188386)
- [NOG protein co-treated with Valproic Acid co-treated with the compound co-treated with 4-(5-benzo(1,3)dioxol-5-yl-4-pyridin-2-yl-1H-imidazol-2-yl)benzamide] results in decreased expression of PGAP3 mRNA (PMID 27188386)
- [NOG protein co-treated with Valproic Acid co-treated with the compound co-treated with 4-(5-benzo(1,3)dioxol-5-yl-4-pyridin-2-yl-1H-imidazol-2-yl)benzamide] results in decreased expression of PGM5 mRNA (PMID 27188386)
- [NOG protein co-treated with Valproic Acid co-treated with the compound co-treated with 4-(5-benzo(1,3)dioxol-5-yl-4-pyridin-2-yl-1H-imidazol-2-yl)benzamide] results in decreased expression of PHACTR2 mRNA (PMID 27188386)
- [NOG protein co-treated with Valproic Acid co-treated with the compound co-treated with 4-(5-benzo(1,3)dioxol-5-yl-4-pyridin-2-yl-1H-imidazol-2-yl)benzamide] results in decreased expression of PHC2 mRNA (PMID 27188386)
- [NOG protein co-treated with Valproic Acid co-treated with the compound co-treated with 4-(5-benzo(1,3)dioxol-5-yl-4-pyridin-2-yl-1H-imidazol-2-yl)benzamide] results in decreased expression of PHF10 mRNA (PMID 27188386)
- [NOG protein co-treated with Valproic Acid co-treated with the compound co-treated with 4-(5-benzo(1,3)dioxol-5-yl-4-pyridin-2-yl-1H-imidazol-2-yl)benzamide] results in decreased expression of PHF1 mRNA (PMID 27188386)
- [NOG protein co-treated with Valproic Acid co-treated with the compound co-treated with 4-(5-benzo(1,3)dioxol-5-yl-4-pyridin-2-yl-1H-imidazol-2-yl)benzamide] results in decreased expression of PHF20L1 mRNA (PMID 27188386)
- [NOG protein co-treated with Valproic Acid co-treated with the compound co-treated with 4-(5-benzo(1,3)dioxol-5-yl-4-pyridin-2-yl-1H-imidazol-2-yl)benzamide] results in decreased expression of PHF2 mRNA (PMID 27188386)
- [NOG protein co-treated with Valproic Acid co-treated with the compound co-treated with 4-(5-benzo(1,3)dioxol-5-yl-4-pyridin-2-yl-1H-imidazol-2-yl)benzamide] results in decreased expression of PHIP mRNA (PMID 27188386)
- [NOG protein co-treated with Valproic Acid co-treated with the compound co-treated with 4-(5-benzo(1,3)dioxol-5-yl-4-pyridin-2-yl-1H-imidazol-2-yl)benzamide] results in decreased expression of PHTF2 mRNA (PMID 27188386)
- [NOG protein co-treated with Valproic Acid co-treated with the compound co-treated with 4-(5-benzo(1,3)dioxol-5-yl-4-pyridin-2-yl-1H-imidazol-2-yl)benzamide] results in decreased expression of PHYHD1 mRNA (PMID 27188386)
- [NOG protein co-treated with Valproic Acid co-treated with the compound co-treated with 4-(5-benzo(1,3)dioxol-5-yl-4-pyridin-2-yl-1H-imidazol-2-yl)benzamide] results in decreased expression of PHYKPL mRNA (PMID 27188386)
- [NOG protein co-treated with Valproic Acid co-treated with the compound co-treated with 4-(5-benzo(1,3)dioxol-5-yl-4-pyridin-2-yl-1H-imidazol-2-yl)benzamide] results in decreased expression of PIAS1 mRNA (PMID 27188386)
- [NOG protein co-treated with Valproic Acid co-treated with the compound co-treated with 4-(5-benzo(1,3)dioxol-5-yl-4-pyridin-2-yl-1H-imidazol-2-yl)benzamide] results in decreased expression of PIAS3 mRNA (PMID 27188386)
- [NOG protein co-treated with Valproic Acid co-treated with the compound co-treated with 4-(5-benzo(1,3)dioxol-5-yl-4-pyridin-2-yl-1H-imidazol-2-yl)benzamide] results in decreased expression of PIF1 mRNA (PMID 27188386)
- [NOG protein co-treated with Valproic Acid co-treated with the compound co-treated with 4-(5-benzo(1,3)dioxol-5-yl-4-pyridin-2-yl-1H-imidazol-2-yl)benzamide] results in decreased expression of PIGL mRNA (PMID 27188386)
- [NOG protein co-treated with Valproic Acid co-treated with the compound co-treated with 4-(5-benzo(1,3)dioxol-5-yl-4-pyridin-2-yl-1H-imidazol-2-yl)benzamide] results in decreased expression of PIK3CA mRNA (PMID 27188386)
- [NOG protein co-treated with Valproic Acid co-treated with the compound co-treated with 4-(5-benzo(1,3)dioxol-5-yl-4-pyridin-2-yl-1H-imidazol-2-yl)benzamide] results in decreased expression of PIP5K1B mRNA (PMID 27188386)
- [NOG protein co-treated with Valproic Acid co-treated with the compound co-treated with 4-(5-benzo(1,3)dioxol-5-yl-4-pyridin-2-yl-1H-imidazol-2-yl)benzamide] results in decreased expression of PITPNM3 mRNA (PMID 27188386)
- [NOG protein co-treated with Valproic Acid co-treated with the compound co-treated with 4-(5-benzo(1,3)dioxol-5-yl-4-pyridin-2-yl-1H-imidazol-2-yl)benzamide] results in decreased expression of PLAGL2 mRNA (PMID 27188386)
- [NOG protein co-treated with Valproic Acid co-treated with the compound co-treated with 4-(5-benzo(1,3)dioxol-5-yl-4-pyridin-2-yl-1H-imidazol-2-yl)benzamide] results in decreased expression of PLCH1 mRNA (PMID 27188386)
- [NOG protein co-treated with Valproic Acid co-treated with the compound co-treated with 4-(5-benzo(1,3)dioxol-5-yl-4-pyridin-2-yl-1H-imidazol-2-yl)benzamide] results in decreased expression of PLEKHA1 mRNA (PMID 27188386)
- [NOG protein co-treated with Valproic Acid co-treated with the compound co-treated with 4-(5-benzo(1,3)dioxol-5-yl-4-pyridin-2-yl-1H-imidazol-2-yl)benzamide] results in decreased expression of PLEKHA3 mRNA (PMID 27188386)

Compound: dorsomorphin (MeSH C516138)
